DNA mismatch repair protein MutL (mutL, PA4946)

Organism: Pseudomonas aeruginosa PAO1
Location: Cytoplasmic
General function: mismatch repair, regulation of DNA recombination
Specific function: ATP binding, DNA binding